Caption: Metabolic pathways studied in this work involved in wine aroma formation. Ehrlich pathway for higher alcohol production, acetate ester biosynthesis, and ethyl ester biosynthesis from amino acids (AA) and sugars.
Paper: Genomic and Transcriptomic Basis of Hanseniaspora vineae's Impact on Flavor Diversity and Wine Quality. Facundo Giorello, et al. Appl Environ Microbiol. 2019 Jan 1;85(1):e01959-18. PMC6293095, F1
Pathway figure: Metabolic pathways studied in this work involved in wine aroma formation
